Regulator: Prolactin-releasing peptide-20
Type: small molecule
Organism: Homo sapiens
Identifier: CHEBI:80301

Targets:
1. Prolactin-releasing peptide-20 (small molecule) up-regulates the activity of PRLHR by chemical activation. PMID 31160049